A drug

[Properties]
  Formula: C15H25N3O
  Exact mass: 263.1998
  Mol weight: 263.38

[Efficacy]
  Stimulant (central)

[Targets]
  SLC6A2 (NAT1)
  SLC6A3 (DAT1)

[Pathways of the targets]
  Synaptic vesicle cycle (hsa04721)
  Dopaminergic synapse (hsa04728)

[Interactions]
  Drug interaction

Name of this drug: Lisdexamfetamine (INN)
KEGG drug D08130

[Classification]
  Anatomical Therapeutic Chemical (ATC) classification > N NERVOUS SYSTEM > N06 PSYCHOANALEPTICS > N06B PSYCHOSTIMULANTS, AGENTS USED FOR ADHD AND NOOTROPICS > N06BA Centrally acting sympathomimetics > N06BA12 Lisdexamfetamine
  Target-based classification of drugs > Transporters > Solute carrier family > SLC6 > SLC6A2 (NAT1)
  Target-based classification of drugs > Transporters > Solute carrier family > SLC6 > SLC6A3 (DAT1)
  Prodrugs [br08324.html]
  Narcotics and psychotropics in Japan [br08308.html] > Stimulants by Control Act Article 2 Appended Table and Cabinet Order

[Comment]
  Active form of prodrug: Dextroamphetamine
  ATC code: N06BA12
  Chemical structure group: DG00973
  Product (DG00973): D04747<JP/US>

[Cross-references]
  CAS: 608137-32-2
  PubChem: 96024820
  LigandBox: D08130
